A–B) Classic model of the basal ganglia in healthy (A) and parkinsonian (B) conditions
Systems Approaches to Optimizing Deep Brain Stimulation Therapies in Parkinson’s Disease. Sabato Santaniello, et al. Wiley Interdiscip Rev Syst Biol Med. 2018 Mar 20 :e1421-e1421. PMC6148418, Figure 2

A–B) Classic model of the basal ganglia in healthy (A) and parkinsonian (B) conditions. Cortex provides excitatory glutamatergic projections to the putamen (a part of striatum), which sends GABAergic inhibitory projections to the GPi and the SNr by two pathways: the “direct circuit” (putamen-GPi) and the “indirect circuit” (putamen-GPe-STN-GPi/SNr). Dopamine from the SNc facilitates striatal neurons in the direct pathway and inhibits those in the indirect pathway. In Parkinson’s disease (B), dopamine depletion causes hyper-activity along the indirect circuit and hypo-activity along the direct circuit. Green, red, and black arrows denote excitatory (i.e., glutamatergic), inhibitory (i.e., GABAergic), and dopaminergic projections, respectively. Thick and thin-dashed arrows indicate hyper- and hypo-activity, respectively. Legend: VL = ventrolateral; GPe (GPi) = external (internal) globus pallidus; STN = subthalamic nucleus; SNr (SNc) = substantial nigra pars reticulata (pars compacta).

Candidate Homo sapiens genes, from OCR of the figure and alias matching: EEF1A2, GYPE, GPI
